L-valine biosynthesis in Francisella tularensis subsp. mediasiatica (strain FSC147)

Class: Amino-acid biosynthesis

Sub-pathway: L-valine from pyruvate
Step 3 of 4: Dihydroxy-acid dehydratase, gene ilvD (FTM_1218), UniProt B2SH83, EC 4.2.1.9
  (2R)-2,3-dihydroxy-3-methylbutanoate => 3-methyl-2-oxobutanoate + H2O [RHEA:24809]
  (2R,3R)-2,3-dihydroxy-3-methylpentanoate => (S)-3-methyl-2-oxopentanoate + H2O [RHEA:27694]
  Cofactors: [2Fe-2S] cluster, Mg(2+)
  Evidence for the pathway: by sequence model
